4-hydroxybenzoyl ACP (cpd15914) in ModelSEED biochemistry

formula C18H25N2O9PRS, charge -1, mass 477.0

BiGG 4hbzACP

Formed in:
- ATP + 4-Hydroxybenzoate + ACP <=> PPi + AMP + H+ + 4-hydroxybenzoyl ACP (rxn10752)
Consumed in:
- 16 NADPH + 16 H+ + 8 Malonyl-acyl-carrierprotein- + 4-hydroxybenzoyl ACP <=> 8 H2O + 16 NADP + 8 CO2 + 8 ACP + phenol palmitic acid ACP (rxn10718)